# Cycloserine Drug Metabolism (SMP0130554, PW132222)

Organism: Homo sapiens
Category: Metabolic

## Summary
Cycloserine is a drug that is not metabolized by the human body as determined by current research and biotransformer analysis. Cycloserine passes through the liver and is then excreted from the body mainly through the kidney.

## Proteins
Solute carrier organic anion transporter family member 1B1 (SLCO1B1, Q9Y6L6)

## Compounds and other labels in the diagram
Cycloserine; Liver

## References
PMID 29126136, PMID 10358072, PMID 10601278, PMID 10644574